A KEGG ortholog group

[Pathways]
- Peroxisome (map04146)
- Peroxisome - yeast (map04149)

[Diseases]
- Neonatal adrenoleukodystrophy (H00177)
- Peroxisome biogenesis disorder (H00205)
- Rhizomelic chondrodysplasia punctata (H00207)
- Zellweger syndrome (H01342)

[Functional classification]
- KEGG Orthology (KO) > Brite Hierarchies > Protein families: genetic information processing > Membrane trafficking
- Membrane trafficking > Exocytosis > Small GTPases and associated proteins > Rab associated proteins

Name of this ortholog: peroxin-5
KEGG ortholog K13342
Symbol: PEX5, PXR1

[Genes in model organisms]
- Homo sapiens (human): PEX5L, PEX5
- Mus musculus (house mouse): Pex5, Pex5l
- Drosophila melanogaster (fruit fly): Pex5
- Caenorhabditis elegans (nematode): prx-5
- Saccharomyces cerevisiae (budding yeast): PEX5
- Arabidopsis thaliana (thale cress): PEX5
- Rattus norvegicus (rat): Pex5l, Pex5
- Danio rerio (zebrafish): pex5lb, pex5, pex5la
- Schizosaccharomyces pombe (fission yeast): pex5
- Oryza sativa japonica (Japanese rice): 4345945

[Cross-references]
- TC: 3.A.20.1

[References]
- Williams C et al. A conserved cysteine is essential for Pex4p-dependent ubiquitination of the peroxisomal import receptor Pex5p. J Biol Chem 282:22534-43 (2007) doi:10.1074/jbc.M702038200
- Wiemer EA et al. Human peroxisomal targeting signal-1 receptor restores peroxisomal protein import in cells from patients with fatal peroxisomal disorders. J Cell Biol 130:51-65 (1995) PMID:7790377
